p75(NTR)-mediated signaling

Organism: Homo sapiens
Source: NCI-Nature Pathway Interaction Database p75ntrpathway

Outcomes:
- neuron apoptosis: positive regulators: Caspase 6 (tetramer) {active}
- neuron apoptosis: positive regulators: E2F1
- neuron apoptosis: positive regulators: p53 (TP53) {active}
- neuron apoptosis: positive regulators: Caspase 3 (tetramer) {active}
- neuron apoptosis: positive regulators: NRIF (ZNF274) {ubiquitinylated lysine, ubiquitinylated lysine at 59}
- cell cycle arrest: positive regulators: histone deacetylase activity
- cell cycle arrest: positive regulators: SC-1 (PRDM4) {active}
- cell cycle arrest: negative regulators: NGF (dimer)/p75(NTR)/BEX1 {active}
- neuron projection morphogenesis: positive regulators: proNGF (dimer)/p75(NTR)/Sortilin/Necdin {active}
- neuron projection morphogenesis: negative regulators: RhoA/GTP {active}
- neuron projection morphogenesis: negative regulators: NGF (dimer)/p75(NTR)/BEX1 {active}
- neuron projection morphogenesis: positive regulators: NGF (dimer)/p75(NTR)/PKA {active}
- neuron projection morphogenesis: positive regulators: proNGF (dimer)/p75(NTR)/Sortilin/MAGE-H1 {active}
- activation of caspase activity: positive regulators: proNGF (dimer)/p75(NTR)/Sortilin/NADE/14-3-3 E {active}

Steps (the source gives no order; links and order are inferred where one step's product is used by another):

(1) Complex assembly
Sortilin (SORT1) + p75(NTR) (NGFR) {N4-glycosyl-L-asparagine} [integral to membrane] + proBDNF (dimer) [extracellular region] -> proBDNF (dimer)/p75(NTR)/Sortilin {active} [integral to membrane]
Where:
  proBDNF (dimer) = complex of 2 proBDNF
  proBDNF (dimer)/p75(NTR)/Sortilin {active} = complex of 2 proBDNF, Sortilin (SORT1), p75(NTR) (NGFR) {N4-glycosyl-L-asparagine}
PMID: 2157470, 15987945, 15930396, 11729324
Followed by: step 9, step 2

(2) Complex assembly
proBDNF (dimer)/p75(NTR)/Sortilin {active} [integral to membrane] + TRAF6 -> proBDNF (dimer)/p75(NTR)/Sortilin/TRAF6 {active} [integral to membrane]
Where:
  proBDNF (dimer)/p75(NTR)/Sortilin/TRAF6 {active} = complex of 2 proBDNF, Sortilin (SORT1), TRAF6, p75(NTR) (NGFR) {N4-glycosyl-L-asparagine}
PMID: 15548667
Followed by: step 3

(3) Complex assembly
proBDNF (dimer)/p75(NTR)/Sortilin/TRAF6 {active} [integral to membrane] + NRIF (ZNF274) -> proBDNF (dimer)/p75(NTR)/Sortilin/TRAF6/NRIF {active} [integral to membrane]
Where:
  proBDNF (dimer)/p75(NTR)/Sortilin/TRAF6/NRIF {active} = complex of 2 proBDNF, NRIF (ZNF274), Sortilin (SORT1), TRAF6, p75(NTR) (NGFR) {N4-glycosyl-L-asparagine}
PMID: 16252010, 14960584
Followed by: step 7, step 8, step 4

(4) Complex assembly
proBDNF (dimer)/p75(NTR)/Sortilin/TRAF6/NRIF {active} [integral to membrane] -> p75 CTF/Sortilin/TRAF6/NRIF {active} [integral to membrane] + proBDNF (dimer)/p75 ECD [extracellular region]
Catalyst: TACE (ADAM17)
Where:
  p75 CTF/Sortilin/TRAF6/NRIF {active} = complex of NRIF (ZNF274), Sortilin (SORT1), TRAF6, p75 CTF (NFIC)
  proBDNF (dimer)/p75 ECD = complex of 2 proBDNF, p75 ECD
PMID: 14638693
Followed by: step 5

(5) Complex assembly
p75 CTF/Sortilin/TRAF6/NRIF {active} [integral to membrane] -> Sortilin/TRAF6/NRIF {active} [integral to membrane] + p75 ICD (GNPTAB)
Catalyst: Gamma Secretase {form 2} [plasma membrane]
Where:
  Sortilin/TRAF6/NRIF {active} = complex of NRIF (ZNF274), Sortilin (SORT1), TRAF6
  Gamma Secretase {form 2} = complex of PSENEN, APH1B, NCSTN, APH1A, PSEN1
PMID: 16630834
Followed by: step 6

(6) Complex assembly
Sortilin/TRAF6/NRIF {active} [integral to membrane] -> NRIF (ZNF274) {ubiquitinylated lysine, ubiquitinylated lysine at 59} [nucleus] + Sortilin/TRAF6 [extracellular region]
Catalyst: p75 ICD (GNPTAB)
Where:
  Sortilin/TRAF6 = complex of Sortilin (SORT1), TRAF6
PMID: 16630834, 16252010
Followed by: neuron apoptosis

(7)
p53 (TP53) -> p53 (TP53) {active}
Location: nucleus
Catalyst: proBDNF (dimer)/p75(NTR)/Sortilin/TRAF6/NRIF {active} [integral to membrane]
PMID: 15668238
Followed by: neuron apoptosis

(8)
JNK family -> JNK family-active (MAPK8) {active}
Catalyst: proBDNF (dimer)/p75(NTR)/Sortilin/TRAF6/NRIF {active} [integral to membrane]
Where:
  JNK family = any of Jnk1 (MAPK8), JNK2 (MAPK9), JNK3 (MAPK10)
  JNK family-active (MAPK8) {active} = any of Jnk1 (MAPK8) {active, O-phospho-L-threonine at 183, O4'-phospho-L-tyrosine at 185}, JNK2 (MAPK9) {active, O-phospho-L-threonine at 183, O4'-phospho-L-tyrosine at 185}, JNK3 (MAPK10) {active, O-phospho-L-threonine at 221, O4'-phospho-L-tyrosine at 223}
PMID: 15548667, 11487608, 15668238

(9) Complex assembly
2 Caspase 6 (CASP6) -> Caspase 6 (tetramer) {active}
Catalyst: proBDNF (dimer)/p75(NTR)/Sortilin {active} [integral to membrane]
Where:
  Caspase 6 (tetramer) {active} = complex of 2 Caspase 3 p18 (CASP6), 2 Caspase 3 p11 (CASP6)
PMID: 12097334
Followed by: neuron apoptosis

(10)
proNGF (dimer) -> NGF (dimer)
Location: extracellular region
Catalyst: FURIN | Plasmin (PLG) | MMP7
Where:
  proNGF (dimer) = complex of 2 proNGF
  NGF (dimer) = complex of 2 NGF
PMID: 11729324
Followed by: step 24, step 11

(11) Complex assembly
NGF (dimer) [extracellular region] + 2 p75(NTR) (NGFR) {N4-glycosyl-L-asparagine} [integral to membrane] -> NGF (dimer)/p75(NTR) {active} [integral to membrane]
Where:
  NGF (dimer)/p75(NTR) {active} = complex of 2 NGF, 2 p75(NTR) (NGFR) {N4-glycosyl-L-asparagine}
PMID: 6093111
Followed by: step 17, step 12, step 19, step 23, step 21

(12) Complex assembly
NGF (dimer)/p75(NTR) {active} [integral to membrane] + RIP2 (RIPK2) + TRAF6 + BEX1 [nucleus] -> NGF (dimer)/p75(NTR)/BEX1 {active} [integral to membrane] + NGF (dimer)/p75(NTR)/TRAF6/RIP2 {active} [integral to membrane]
Where:
  NGF (dimer)/p75(NTR)/BEX1 {active} = complex of 2 NGF, BEX1, 2 p75(NTR) (NGFR) {N4-glycosyl-L-asparagine}
  NGF (dimer)/p75(NTR)/TRAF6/RIP2 {active} = complex of 2 NGF, RIP2 (RIPK2), TRAF6, 2 p75(NTR) (NGFR) {N4-glycosyl-L-asparagine}
PMID: 15548667, 11487608, 9915784, 16498402
Followed by: step 13, neuron projection morphogenesis, cell cycle arrest

(13) Complex assembly
IRAK (IRAK1) + NGF (dimer)/p75(NTR)/TRAF6/RIP2 {active} [integral to membrane] -> NGF (dimer)/p75(NTR)/TRAF6/RIP2/IRAK {active} [integral to membrane]
Catalyst: MYD88
Where:
  NGF (dimer)/p75(NTR)/TRAF6/RIP2/IRAK {active} = complex of IRAK (IRAK1) {phosphorylated residue}, 2 NGF, RIP2 (RIPK2), TRAF6, 2 p75(NTR) (NGFR) {N4-glycosyl-L-asparagine}
PMID: 12034707
Followed by: step 14

(14) Complex assembly
NGF (dimer)/p75(NTR)/TRAF6/RIP2/IRAK {active} [integral to membrane] + Atypical PKCs + p62 (SQSTM1) -> NGF (dimer)/p75(NTR)/TRAF6/RIP2/IRAK/p62/Atypical PKCs {active} [integral to membrane]
Where:
  Atypical PKCs = any of PKC iota (PRKCI), PKC zeta (PRKCZ)
  NGF (dimer)/p75(NTR)/TRAF6/RIP2/IRAK/p62/Atypical PKCs {active} = complex of IRAK (IRAK1) {phosphorylated residue}, 2 NGF, p62 (SQSTM1), Atypical PKCs, RIP2 (RIPK2), TRAF6, 2 p75(NTR) (NGFR) {N4-glycosyl-L-asparagine}
PMID: 11244088, 12034707
Followed by: step 15

(15)
IKK complex {form 3} -> IKK complex {active, form 1}
Location: cytoplasm
Catalyst: NGF (dimer)/p75(NTR)/TRAF6/RIP2/IRAK/p62/Atypical PKCs {active} [integral to membrane]
Negative regulators: NGF (dimer)/TRKA {active} [integral to membrane]
Where:
  IKK complex {form 3} = complex of NEMO (IKBKG) {O-phospho-L-serine at 85, ubiquitinylated lysine at 277, ubiquitinylated lysine at 309}, IKK alpha (CHUK), IKK beta (IKBKB)
  IKK complex {active, form 1} = complex of NEMO (IKBKG) {O-phospho-L-serine at 85, ubiquitinylated lysine at 277, ubiquitinylated lysine at 309}, IKK alpha (CHUK), IKK beta (IKBKB)
  NGF (dimer)/TRKA {active} = complex of 2 TRKA (NTRK1) {N4-glycosyl-L-asparagine, O4'-phospho-L-tyrosine at 490, O4'-phospho-L-tyrosine at 670, O4'-phospho-L-tyrosine at 674, O4'-phospho-L-tyrosine at 675, O4'-phospho-L-tyrosine at 785}, 2 NGF
PMID: 15548667, 11487608, 8614802, 11244088, 10433815, 12034707
Followed by: step 16

(16) Complex assembly
Inputs: IKK complex {active, form 1}
Location: cytoplasm

(17)
RAC1/GDP {inactive, form 3} + GTP -> RAC1/GTP {active, form 2} + GDP
Catalyst: NGF (dimer)/p75(NTR) {active} [integral to membrane]
Positive regulators: the process oligodendrocyte cell fate commitment
Where:
  RAC1/GDP {inactive, form 3} = complex of Rac1, GDP (ACKR1)
  RAC1/GTP {active, form 2} = complex of Rac1, GTP (MTG1)
PMID: 11756498
Followed by: step 18

(18)
JNK family -> JNK family-active (MAPK8) {active}
Catalyst: RAC1/GTP {active, form 2}
Positive regulators: the process oligodendrocyte cell fate commitment
PMID: 11756498

(19)
PI3K {form 2} -> PI3K {active, form 2}
Catalyst: NGF (dimer)/p75(NTR) {active} [integral to membrane]
Where:
  PI3K {form 2} = complex of P110-alpha (PIK3CA), PIK3R1
  PI3K {active, form 2} = complex of PIK3R1 {O4'-phospho-L-tyrosine}, P110-alpha (PIK3CA)
PMID: 11312266
Followed by: step 20

(20)
Akt1 -> Akt1 {active, O-phospho-L-serine at 473}
Location: cytoplasm
Catalyst: PI3K {active, form 2}
PMID: 11312266

(21) Complex assembly
NGF (dimer)/p75(NTR) {active} [integral to membrane] + PKA (PRKACB) {active} [cytoplasm] -> NGF (dimer)/p75(NTR)/PKA {active} [membrane raft]
Where:
  NGF (dimer)/p75(NTR)/PKA {active} = complex of 2 NGF, 2 p75(NTR) (NGFR) {N4-glycosyl-L-asparagine, O-phospho-L-serine at 303}, PKA (PRKACB)
PMID: 12682012
Followed by: step 22, neuron projection morphogenesis

(22)
GDP + RhoA-B-C/GTP {active, form 2} -> RhoA-B-C/GDP {inactive} + GTP
Catalyst: NGF (dimer)/p75(NTR)/PKA {active} [membrane raft]
Where:
  RhoA-B-C/GTP {active, form 2} = complex of RhoA-B_C, GTP
  RhoA-B-C/GDP {inactive} = complex of GDP, RhoA-B-C
  RhoA-B-C = any of RhoC, RHOA, RhoB
PMID: 10595511, 12682012

(23)
SHC (SHC1) -> SHC (SHC1) {active, O4'-phospho-L-tyrosine}
Catalyst: NGF (dimer)/p75(NTR) {active} [integral to membrane]
PMID: 11312266

(24) Complex assembly
Inputs: NGF (dimer)
Location: extracellular region

(25) Complex assembly
Sortilin (SORT1) + p75(NTR) (NGFR) {N4-glycosyl-L-asparagine} [integral to membrane] + proNGF (dimer) [extracellular region] -> proNGF (dimer)/p75(NTR)/Sortilin {active} [integral to membrane]
Where:
  proNGF (dimer)/p75(NTR)/Sortilin {active} = complex of Sortilin (SORT1), 2 proNGF, p75(NTR) (NGFR) {N4-glycosyl-L-asparagine}
PMID: 14985763, 6093111, 11729324
Followed by: step 36, step 26, step 37, step 38, step 30, step 33, step 39, step 40, step 41

(26) Complex assembly
proNGF (dimer)/p75(NTR)/Sortilin {active} [integral to membrane] + NRAGE (MAGED1) -> proNGF (dimer)/p75(NTR)/Sortilin/NRAGE {active} [integral to membrane]
Where:
  proNGF (dimer)/p75(NTR)/Sortilin/NRAGE {active} = complex of Sortilin (SORT1), 2 proNGF, NRAGE (MAGED1), p75(NTR) (NGFR) {N4-glycosyl-L-asparagine}
PMID: 10985348
Followed by: step 27, step 29

(27) Transport
Cytochrome C (CYCS) -> Cytochrome C (CYCS) [cytoplasm]
Catalyst: proNGF (dimer)/p75(NTR)/Sortilin/NRAGE {active} [integral to membrane]
PMID: 12376548
Followed by: step 28

(28)
APAF-1/Caspase 9 -> APAF-1/Caspase 9 {active}
Catalyst: Mammalian IAPs/DIABLO {inactive} | Cytochrome C (CYCS) [cytoplasm]
Where:
  APAF-1/Caspase 9 = complex of Caspase 9 (CASP9), APAF-1 (APAF1)
  APAF-1/Caspase 9 {active} = complex of APAF-1 (APAF1), Caspase 9 (CASP9)
  Mammalian IAPs/DIABLO {inactive} = complex of Mammalian IAPs, DIABLO
  Mammalian IAPs = any of XIAP, cIAP1 (BIRC2), cIAP2 (BIRC3)
PMID: 12097334

(29)
JNK family -> JNK family-active (MAPK8) {active}
Catalyst: proNGF (dimer)/p75(NTR)/Sortilin/NRAGE {active} [integral to membrane]
PMID: 12376548

(30) Complex assembly
proNGF (dimer)/p75(NTR)/Sortilin {active} [integral to membrane] + TRAF6 -> proNGF (dimer)/p75(NTR)/Sortilin/TRAF6 {active} [integral to membrane]
Where:
  proNGF (dimer)/p75(NTR)/Sortilin/TRAF6 {active} = complex of Sortilin (SORT1), 2 proNGF, TRAF6, p75(NTR) (NGFR) {N4-glycosyl-L-asparagine}
PMID: 15548667, 9915784
Followed by: step 31

(31) Complex assembly
proNGF (dimer)/p75(NTR)/Sortilin/TRAF6 {active} [integral to membrane] + NRIF (ZNF274) -> proNGF (dimer)/p75(NTR)/Sortilin/TRAF6/NRIF {active} [integral to membrane]
Where:
  proNGF (dimer)/p75(NTR)/Sortilin/TRAF6/NRIF {active} = complex of NRIF (ZNF274), Sortilin (SORT1), 2 proNGF, TRAF6, p75(NTR) (NGFR) {N4-glycosyl-L-asparagine}
PMID: 10545116, 16252010, 14960584
Followed by: step 32

(32)
JNK family -> JNK family-active (MAPK8) {active}
Catalyst: proNGF (dimer)/p75(NTR)/Sortilin/TRAF6/NRIF {active} [integral to membrane]
PMID: 15548667, 11487608, 8878481, 15668238, 14960584

(33)
NSMASE (SMPD2) -> NSMASE (SMPD2) {active}
Catalyst: proNGF (dimer)/p75(NTR)/Sortilin {active} [integral to membrane]
PMID: 8079174, 11777929
Followed by: step 34

(34)
sphingomyelin -> ceramide
Catalyst: NSMASE (SMPD2) {active}
PMID: 11777929
Followed by: step 35

(35)
JNK family -> JNK family-active (MAPK8) {active}
Catalyst: ceramide
PMID: 11777929

(36) Complex assembly
Necdin/E2F1 [nucleus] + proNGF (dimer)/p75(NTR)/Sortilin {active} [integral to membrane] -> E2F1 [nucleus] + proNGF (dimer)/p75(NTR)/Sortilin/Necdin {active} [integral to membrane]
Where:
  Necdin/E2F1 = complex of E2F1, Necdin (NDN)
  proNGF (dimer)/p75(NTR)/Sortilin/Necdin {active} = complex of Sortilin (SORT1), 2 proNGF, Necdin (NDN), p75(NTR) (NGFR) {N4-glycosyl-L-asparagine}
PMID: 12414813, 14593116
Followed by: neuron projection morphogenesis, neuron apoptosis

(37) Complex assembly
proNGF (dimer)/p75(NTR)/Sortilin {active} [integral to membrane] + MAGE-G1/E2F1 [nucleus] -> E2F1 [nucleus] + proNGF (dimer)/p75(NTR)/Sortilin/MAGE-G1 {active} [integral to membrane]
Where:
  MAGE-G1/E2F1 = complex of MAGE-G1 (NSMCE3), E2F1
  proNGF (dimer)/p75(NTR)/Sortilin/MAGE-G1 {active} = complex of MAGE-G1 (NSMCE3), Sortilin (SORT1), 2 proNGF, p75(NTR) (NGFR) {N4-glycosyl-L-asparagine}
PMID: 14593116
Followed by: neuron apoptosis

(38) Complex assembly
proNGF (dimer)/p75(NTR)/Sortilin {active} [integral to membrane] + 14-3-3 E (YWHAE) [cytoplasm] + NADE (BEX3) -> proNGF (dimer)/p75(NTR)/Sortilin/NADE/14-3-3 E {active} [integral to membrane]
Where:
  proNGF (dimer)/p75(NTR)/Sortilin/NADE/14-3-3 E {active} = complex of Sortilin (SORT1), 2 proNGF, NADE (BEX3), 14-3-3 E (YWHAE), p75(NTR) (NGFR) {N4-glycosyl-L-asparagine}
PMID: 10764727, 11278287
Followed by: activation of caspase activity

(39) Transport with reaction
SC-1 (PRDM4) [cytoplasm] -> SC-1 (PRDM4) {active} [nucleus]
Catalyst: proNGF (dimer)/p75(NTR)/Sortilin {active} [integral to membrane]
PMID: 10485890
Followed by: cell cycle arrest

(40) Complex assembly
2 Caspase 6 (CASP6) -> Caspase 6 (tetramer) {active}
Catalyst: proNGF (dimer)/p75(NTR)/Sortilin {active} [integral to membrane]
PMID: 12097334
Followed by: neuron apoptosis

(41) Complex assembly
proNGF (dimer)/p75(NTR)/Sortilin {active} [integral to membrane] + MAGE-H1 (MAGEH1) -> proNGF (dimer)/p75(NTR)/Sortilin/MAGE-H1 {active} [integral to membrane]
Where:
  proNGF (dimer)/p75(NTR)/Sortilin/MAGE-H1 {active} = complex of MAGE-H1 (MAGEH1), Sortilin (SORT1), 2 proNGF, p75(NTR) (NGFR) {N4-glycosyl-L-asparagine}
PMID: 12414813
Followed by: neuron projection morphogenesis

(42)
BAD -> BAD {active, O-phospho-L-serine at 91}
Catalyst: JNK family-active (MAPK8) {active}
PMID: 14673001
Followed by: step 43

(43) Complex assembly
2 Caspase 3 (CASP3) -> Caspase 3 (tetramer) {active}
Catalyst: BAD {active, O-phospho-L-serine at 91}
Where:
  Caspase 3 (tetramer) {active} = complex of 2 Caspase 3 p12 (CASP3), 2 Caspase 3 p17 (CASP3)
PMID: 14673001
Followed by: neuron apoptosis

(44) Complex assembly
LINGO1 + p75(NTR) (NGFR) {N4-glycosyl-L-asparagine} [integral to membrane] + MDGIs + NGR (RTN4R) -> MGDIs/NGR/p75(NTR)/LINGO1 {active} [integral to membrane]
Where:
  MDGIs = any of MAG, NOGO (RTN4), OMGP
  MGDIs/NGR/p75(NTR)/LINGO1 {active} = complex of MGDIs, LINGO1, NGR (RTN4R), p75(NTR) (NGFR) {N4-glycosyl-L-asparagine}
PMID: 12422217, 12692556, 14966521
Followed by: step 45

(45)
RhoA/GDP/RHOGDI {inactive} + MGDIs/NGR/p75(NTR)/LINGO1 {active} [integral to membrane] + GTP -> RhoA/GTP {active} + GDP + MGDIs/NGR/p75(NTR)/LINGO1/RHOGDI [integral to membrane]
Where:
  RhoA/GDP/RHOGDI {inactive} = complex of RHOGDI (ARHGDIA), GDP, RHOA
  RhoA/GTP {active} = complex of GTP, RHOA
  MGDIs/NGR/p75(NTR)/LINGO1/RHOGDI = complex of MGDIs, LINGO1, RHOGDI (ARHGDIA), NGR (RTN4R), p75(NTR) (NGFR) {N4-glycosyl-L-asparagine}
PMID: 12422217, 12692556, 14966521
Followed by: neuron projection morphogenesis

(46) Complex assembly
2 Caspase 3 (CASP3) -> Caspase 3 (tetramer) {active}
Catalyst: BIM (BCL2L11) {active, O-phospho-L-serine at 59, O-palmitoyl-L-serine at 69}
PMID: 15470142
Followed by: neuron apoptosis

(47) Complex assembly
beta APP + p75(NTR) (NGFR) {N4-glycosyl-L-asparagine} [integral to membrane] -> p75(NTR)/beta APP {active}
Where:
  p75(NTR)/beta APP {active} = complex of beta APP, p75(NTR) (NGFR) {N4-glycosyl-L-asparagine}
PMID: 11756426
Followed by: step 48

(48)
JNK family -> JNK family-active (MAPK8) {active}
Catalyst: p75(NTR)/beta APP {active}
PMID: 11756426, 11279271

(49)
proBDNF (dimer) -> BDNF (dimer)
Location: extracellular region
Catalyst: Plasmin (PLG) | MMP7 | MMP3
Where:
  BDNF (dimer) = complex of 2 BDNF
PMID: 11729324
Followed by: step 50, step 51

(50) Complex assembly
2 p75(NTR) (NGFR) {N4-glycosyl-L-asparagine} [integral to membrane] + BDNF (dimer) [extracellular region] -> BDNF (dimer)/p75(NTR) {active} [integral to membrane]
Where:
  BDNF (dimer)/p75(NTR) {active} = complex of 2 BDNF, 2 p75(NTR) (NGFR) {N4-glycosyl-L-asparagine}
PMID: 2157470

(51) Complex assembly
Inputs: BDNF (dimer)
Location: extracellular region

(52) Complex assembly
NT-4/5 (dimer) [extracellular region] + 2 p75(NTR) (NGFR) {N4-glycosyl-L-asparagine} [integral to membrane] -> NT-4/5 (dimer)/p75(NTR) {active} [integral to membrane]
Where:
  NT-4/5 (dimer) = complex of 2 NT-4/5 (NTF4)
  NT-4/5 (dimer)/p75(NTR) {active} = complex of 2 NT-4/5 (NTF4), 2 p75(NTR) (NGFR) {N4-glycosyl-L-asparagine}
PMID: 2025430
Followed by: step 53

(53) Complex assembly
NT-4/5 (dimer)/p75(NTR) {active} [integral to membrane] + TRAF6 -> NT-4/5 (dimer)/p75(NTR)/TRAF6 {active} [integral to membrane]
Where:
  NT-4/5 (dimer)/p75(NTR)/TRAF6 {active} = complex of 2 NT-4/5 (NTF4), TRAF6, 2 p75(NTR) (NGFR) {N4-glycosyl-L-asparagine}
PMID: 9915784

(54) Complex assembly
NT3 (dimer) [extracellular region] + 2 p75(NTR) (NGFR) {N4-glycosyl-L-asparagine} [integral to membrane] -> NT3 (dimer)/p75(NTR) {active} [integral to membrane]
Where:
  NT3 (dimer) = complex of 2 NT3 (NTF3)
  NT3 (dimer)/p75(NTR) {active} = complex of 2 NT3 (NTF3), 2 p75(NTR) (NGFR) {N4-glycosyl-L-asparagine}
PMID: 1547788

(55)
BIM (BCL2L11) -> BIM (BCL2L11) {active, O-phospho-L-serine at 59, O-phospho-L-serine at 69}
Catalyst: JNK family-active (MAPK8) {active}
PMID: 15470142

Participating genes (74): ACKR1, ADAM17, AKT1, APAF1, APH1A, APH1B, APP, ARHGDIA, BAD, BCL2L11, BDNF, BEX1, BEX3, BIRC2, BIRC3, CASP3, CASP6, CASP9, CHUK, CYCS, DIABLO, E2F1, ECD, FURIN, GNPTAB, IKBKB, IKBKG, IRAK1, MAG, MAGED1, MAGEH1, MAPK10, MAPK8, MAPK9, MMP3, MMP7, MTG1, MYD88, NCSTN, NDN, NFIC, NGF, NGFR, NSMCE3, NTF3, NTF4, NTRK1, OMG, PIK3CA, PIK3R1, PLG, PRDM4, PRKACB, PRKCI, PRKCZ, PSEN1, PSENEN, Q6UXM3, RAC1, RHOA, RHOB, RHOC, RIPK2, RTN4, RTN4R, SHC1, SMPD2, SORT1, SQSTM1, TP53, TRAF6, XIAP, YWHAE, ZNF274